TBC1D4: innate immunity interactions
Curated in InnateDB. Organism: Homo sapiens.

- Phosphorylation of TBC1D4 by AKT1 (phosphorylation reaction; AKT1 as enzyme, TBC1D4 as enzyme target). protein kinase assay, PMID 11994271
- TBC1D4 interacts with YWHAZ (physical association). pull down, PMID 15161933